# 11alpha,12alpha-Epoxy-5beta-pregnane-3,20-dione
KEGG compound C15132

## Properties
Formula: C21H30O3
Exact mass: 330.2195
Mol weight: 330.4611

## Cross-references
PubChem: 17396129
ChEBI: 79650
NIKKAJI: J2.793.072G
